Text mining of the figure suggests these Homo sapiens genes: IL17RC, TRAF2, BAD, CAD, TRAF4, TRAF6, ARID5A, DDX3X, TAB2, TAB3

Caption: Interleukin-17A signaling transduction pathway. In general, all IL-17R members contain a shared and conserved cytoplasmic motif named a SEFIR/SEFEX domain similar to the TIR region in IL-1 receptors and TLRs. Initially, IL-17R signaling triggers the recruitment of Act1, which includes a SEFIR domain and is required for IL-17R-Act1 combination. Subsequently, Act1 can ubiquitinate TRAF6 and E3 ubiquitin ligase. Upon ligand binding, TRAF2/5, TRAF4, and TRAF6 can be engaged by Act1 and stabilize mRNAs by activating RNA-binding proteins such as Arid5a, HuR, and DDX3X. IL-17A promotes the activities of AP1 and MAPK, as well as δ transcription factors and C/EBPβ activation (CBAD). IL-17A also accelerates IκBα degradation and IKK activation, thereby inducing NF-κB signaling. NF-κB in turn improves IL-17A-mediated proinflammatory and anti-microbial responses. IL-17A/NF-κB signal transduction can trigger a feedback loop that controls overactivation of the NF-κB cascade. TRAF, TNF-receptor associated factor; SEFIR, similar expression of fibroblast growth factor and IL-17Rs; SEFEX, SEFIR extension; TLRs, Toll-like receptors; C/EBPβ, CCAAT/enhancer-binding protein β; CBAD, C/EBPβ activation domain; AP1, activator protein 1; MAPK, mitogen-activated protein kinase; NF-κB, nuclear factor κB; IKK, IκBα degradation and IκB kinase; JNK, Janus kinase; HuR, human antigen R.
Paper: Biology of Interleukin-17 and Its Pathophysiological Significance in Sepsis. Yun Ge, et al. Front Immunol. 2020;11:1558. PMC7399097, F3
Pathway figure: Interleukin-17A signaling transduction pathway
